Pathway figure: TgFLP12 function in Toxoplasma gondii lipid metabolism
Paper: A P5-ATPase, TgFLP12, diverging from plant chloroplast lipid transporters mediates apicoplast fatty export in Toxoplasma. Christophe-Sébastien Arnold, et al. Nat Commun. 2025;16(NA). PMC12217143, F7
Possible Homo sapiens genes, matched automatically to the figure's text: ELOB, ELOA, ELOC, LPA

Caption: FASII pathway generates short FA chains, C14:0. From Amiar et al. 14, we know that apicoplast FAs can be esterified on a G3P backbone by ATS1 to form LPA, which exit the apicoplast to reach the ER via an unknown pathway. This exported LPA serves for phospholipids synthesis and FAs are elongated by the three ER elongases ELO A/B/C. This study suggests the role of TgFLP12 as an FFA exporter that allows the exit of FA C14:0/C16:0 from the apicoplast to ER to be elongated/desaturated and incorporate in bulk PL or storage lipids preventing toxic accumulation and disruption of the apicoplast. G3P = glycerol-3-phosphate; FASII = fatty acid synthesis pathway type II; FFA = free fatty acid; ATS1 = acyltransferase 1; LPA = lysophosphatidic acid; ELO = elongases
